# ARHGEF4
Type: protein
Organism: Homo sapiens
Identifier: Q9NR80
Protein name: Rho guanine nucleotide exchange factor 4

Curated causal relations that act on it:
- SRC (Proto-oncogene tyrosine-protein kinase Src) up-regulates ARHGEF4 by phosphorylation at Tyr165 (VGSEEDLyDDLHSSS).
  Evidence (PMID 18653540; Homo sapiens, A-431 cell): This observation strongly argues for the positive role of tyr94 phosphorylation in egf-induced asef activation following the activation of rac1.